NADPH regeneration (malate-pyruvate shuttle) (Dmel)
Organism: Drosophila melanogaster
Type: Gene Ontology causal activity model
General: malate can be converted to pyruvate by Men-b in mitochondria. Should it be added? Should the link to TCA cycle be added?

Activities:
1. malate dehydrogenase (decarboxylating) (NADP+) activity, enabled by Men [direct assay: PMID 109448]
   NADP(3-) (located in cytosol) + (S)-malate(2-) (located in cytosol) => NADPH(4-) (located in cytosol) + pyruvate (located in cytosol) [PMID 109448]
   occurs in: cytosol [PMID 12398416]
   part of: NADPH regeneration [PMID 36808152]

2. pyruvate transmembrane transporter activity, enabled by Mpc1 [sequence similarity: PMID 22628558]
   pyruvate (located in cytosol) => pyruvate (located in mitochondrion) [PMID 22628558]
   occurs in: mitochondrial inner membrane [PMID 22628558]
   part of: pyruvate import into mitochondria [PMID 22628558]

3. malate transmembrane transporter activity, enabled by Dic1 [direct assay: PMID 21130726]
   (S)-malate(2-) (located in mitochondrion) => (S)-malate(2-) (located in cytosol) [PMID 21130726]
   occurs in: mitochondrial inner membrane [GO_REF:0000024]
   part of: malate transmembrane transport [PMID 21130726]

Gene products: Dic1, Men, Mpc1